MNXR114786: (1R)-1,4,5,10-tetrahydrophenazine-1-carboxylate:oxygen oxidoreductase

Reaction: (1R)-1,4,5,10-tetrahydrophenazine-1-carboxylate (MNXM1368518) + O2 (MNXM735438) = 5,10-dihydrophenazine 1-carboxylate (MNXM37861) + H2O2 (MNXM732620)
Mass and charge balanced.
EC numbers: 1.10.3.16 (dihydrophenazinedicarboxylate synthase)

The same reaction in each source database:
- KEGG R11492 ((1R)-1,4,5,10-tetrahydrophenazine-1-carboxylate:oxygen oxidoreductase): (1R)-1,4,5,10-Tetrahydrophenazine-1-carboxylate + Oxygen <=> 5,10-Dihydrophenazine-1-carboxylate + Hydrogen peroxide
